Organism: Saccharomyces cerevisiae S288C
Source: YeastPathways SGD 22.5

Reactions in order:
1. a 1-phosphatidyl-1D-myo-inositol + ATP => a 1-phosphatidyl-1D-myo-inositol 4-phosphate + ADP + H+ (EC 2.7.1.67)
   enzyme: phosphatidylinositol 4-kinase, encoded by STT4 (YLR305C); evidence: PMID 8288577
   enzyme: phosphatidylinositol 4-kinase, encoded by LSB6 (YJL100W); evidence: PMID 12361950
   enzyme: phosphatidylinositol 4-kinase, encoded by PIK1 (YNL267W); evidence: PMID 8194527
   enzyme: STaurosporine and Temperature sensitive, encoded by STT4 (YLR305C)
   enzyme: Las Seventeen Binding protein, encoded by LSB6 (YJL100W)
   follows step 4
2. a 1-phosphatidyl-1D-myo-inositol 4-phosphate + ATP => a 1-phosphatidyl-1D-myo-inositol 4,5-bisphosphate + ADP + H+ (EC 2.7.1.68)
   enzyme: phosphatidylinositol 4-phosphate kinase, encoded by MSS4 (YDR208W); evidence: PMID 9624177
   follows step 3
3. a 1-phosphatidyl-1D-myo-inositol 4,5-bisphosphate + H2O => a 1-phosphatidyl-1D-myo-inositol 4-phosphate + phosphate (EC 3.1.3.36)
   enzyme: phosphatidylinositol 4,5-bisphosphate 5-phosphatase, encoded by INP53 (YOR109W), INP52 (YNL106C); evidence: PMID 10224048
   enzyme: phosphatidylinositol 4,5-bisphosphate 5-phosphatase, encoded by INP51 (YIL002C); evidence: PMID 9565610
   enzyme: phosphatidylinositol 4,5-bisphosphate 5-phosphatase, encoded by INP54 (YOL065C); evidence: PMID 10660045
4. a 1-phosphatidyl-1D-myo-inositol 4-phosphate + H2O => a 1-phosphatidyl-1D-myo-inositol + phosphate (EC 3.1.3)
   no enzyme is linked to this step in the database
   follows step 1
5. a 1-phosphatidyl-1D-myo-inositol + ATP => a 1-phosphatidyl-1D-myo-inositol 3-phosphate + ADP + H+ (EC 2.7.1.137)
   enzyme: phosphatidylinositol 3-kinase, gene not recorded (protein CPX-1881); evidence: PMID 7989323
   follows step 8
6. a 1-phosphatidyl-1D-myo-inositol 3-phosphate + ATP => 1-phosphatidyl-1D-myo-inositol 3,5-bisphosphate + ADP + H+ (EC 2.7.1.150)
   enzyme: phoshatidylinositol-3-phosphate 5-kinase, gene not recorded (protein CPX-3088); evidence: experimental, PMID 7663021, 9763421
   follows step 7
7. 1-phosphatidyl-1D-myo-inositol 3,5-bisphosphate + H2O => a 1-phosphatidyl-1D-myo-inositol 3-phosphate + phosphate (EC 3.1.3)
   enzyme: phosphatidylinositol 3,5-bisphosphate 5-phosphatase, encoded by INP53 (YOR109W), INP52 (YNL106C); evidence: PMID 10224048
   enzyme: phosphatidylinositol 3,5-bisphosphate 5-phosphatase, gene not recorded (protein CPX-3088); evidence: experimental, PMID 11950935
8. reaction without a stored equation
   follows step 5

Genes (13): STT4, LSB6, PIK1, MSS4, INP53, INP52, INP51, INP54, FAB1, VPS34, FIG4, SAC1, YMR1

The pathway described above is: phosphatidylinositol phosphate biosynthesis

Identifier: PWY3O-242
Synonyms: phosphoinositide biosynthesis; phosphatidylinositolpolyphosphate biosynthesis; PIP biosynthesis
Pathway class: Cyclitols Biosynthesis; Phospholipid Biosynthesis
Linked pathways: a 1-phosphatidyl-1D-myo-inositol -> phosphatidylinositol biosynthesis; gibberellin A51 -> phosphatidylinositol biosynthesis; a 1-phosphatidyl-1D-myo-inositol 4,5-bisphosphate -> inositol phosphate biosynthesis
Evidence: experimental
References: PMID 17382260

Summary:
The phosphorylated products of phosphatidylinositol (PtdIns, PI), collectively referred to as phosphoinositides or phosphatidylinositol phosphates (PtdInsPs, PIPs), are membrane-bound lipids that function as structural components of membranes, as well as regulators of many cellular processes in eukaryotes, including vesicle-mediated membrane trafficking, cell wall integrity, and actin cytoskeleton organization (reviewed in [PMID 17382260] and [PMID 8599109]). PtdInsPs are also precursors of the water-soluble inositol phosphates (IPs), an important class of intracellular signaling molecules (reviewed in [PMID 16781889, 16429326, 17488633]).

The inositol ring of the membrane phospholipids and the water-soluble IPs are readily phosphorylated and dephosphorylated at a number of positions making them well suited as key regulators. PtdIns can be phosphorylated at one or a combination of positions (3', 4', or 5') on the inositol headgroup, generating a set of unique stereoisomers that have specific biological functions (reviewed in [PMID 17382260]). These stereoisomers have been shown to be restricted to certain membranes (reviewed in [PMID 17382260]). Phosphatidylinositol 4-phosphate (PtdIns4P) is the major PtdInsP species of the Golgi apparatus, where it plays a role in the vesicular trafficking of secretory proteins from the Golgi to the plasma membrane (reviewed in [PMID 17382260]). Phosphatidylinositol 4,5-bisphosphate (PtdIns[4,5]P2) is the major species found at the plasma membrane and is involved in the regulation of actin cytoskeleton organization, as well as cell wall integrity, and heat shock response pathways (reviewed in [PMID 17382260]). Phosphatidylinositol 3-phosphate (PtdIns3P) is found predominantly at endosomal membranes and in multivesicular bodies (MVB), where it plays a role in endosomal and vacuolar membrane trafficking. Phosphatidylinositol 3,5-bisphosphate (PtdIns[3,5]P2) is found on vacuolar membranes where it plays an important role in the MVB sorting pathway (reviewed in [PMID 17382260]).

Phosphorylation and dephosphorylation of the inositol headgroups of PtdInsPs at specific membrane locations signals the recruitment of certain proteins essential for vesicular transport ([PMID 8599109], and reviewed in [PMID 17382260]). PtdInsPs recruit proteins that contain PtdInsP-specific binding domains, such as the well-studied pleckstrin homology (PH) domain that recognizes the phosphorylation pattern of specific PtdInsP inositol headgroups (reviewed in [PMID 17382260]).

A number of kinases and phosphatases are involved in the generation and interconversions of PtdInsPs, the majority of which have been well conserved during evolution (reviewed in [PMID 17382260]). The PtdInsP kinases, in contrast to the lipid phosphatases, have a higher degree of specificity. While each kinase appears to phosphorylate only one substrate, many of the lipid phosphatases can dephosphorylate a number of substrates.
